MNXR169381: protein deglycase

Reaction: L-cysteinyl-[protein] (MNXM1089926) + lactate (MNXM733758) = S-(1-hydroxy-2-oxopropyl)-L-cysteinyl-[protein] (MNXM1090471) + H2O (WATER)
Not balanced or not checked.
EC numbers: 3.5.1.124 (protein deglycase)

The same reaction in each source database:
- Rhea 49556: S-(1-hydroxy-2-oxopropyl)-L-cysteinyl-[protein] + H2O = lactate + L-cysteinyl-[protein] + H(+)
